Caption: Schematic summary of how signal transduction by ET-1 induces CTGF expression. ET-1 acts on ETAR to activate the JNK signaling pathway, which in turn initiates AP-1 activation and ultimately induces CTGF expression in WI-38 cells. ET-1 stimulated the nuclear translocation of HDAC7 to form a transcriptional complex with p300 and AP-1, which in turn initiates c-Jun acetylation by p300. ET-1 thus recruits the transcriptional complex to CTGF promoter and eventually promotes CTGF production
Paper: Histone deacetylase 7 mediates endothelin-1-induced connective tissue growth factor expression in human lung fibroblasts through p300 and activator protein-1 activation. Hung-Sheng Hua, et al. J Biomed Sci. 2021;28:38. PMC8135160, F8
Pathway figure: Histone deacetylase 7 mediates endothelin-1-induced connective tissue growth factor expression in human lung fibroblasts through p300 and activator protein-1 activation
